CMA1: innate immunity interactions
Curated in InnateDB. Organism: Homo sapiens.

CMA1 interacts with EGR1 (physical association; CMA1 dna). chromatin immunoprecipitation assay, prostate cancer cell line, PMID 19032775
Cleavage reaction involving CMA1 and BGN (protein cleavage; CMA1 as enzyme, BGN as enzyme target). protease assay, PMID 24257755
Cleavage reaction involving CMA1 and HMGB1 (protein cleavage; CMA1 as enzyme, HMGB1 as enzyme target). protease assay, PMID 24257755
Cleavage reaction involving CMA1 and HSPA1A (protein cleavage; CMA1 as enzyme, HSPA1A as enzyme target). protease assay, PMID 24257755
Cleavage reaction involving CMA1 and IL33 (protein cleavage; CMA1 as enzyme, IL33 as enzyme target). protease assay, PMID 25313073
Cleavage reaction involving CMA1 and Il33 (protein cleavage; CMA1 as enzyme, Il33 as enzyme target). protease assay, PMID 24257755